Pathway figure: Lipid transfer proteins and PI4KIIA initiate nuclear p53-phosphoinositide signaling
Paper: Lipid transfer proteins and PI4KIIα initiate nuclear p53-phosphoinositide signaling. Noah D. Carrillo, et al. J Biol Chem. 2026 Jun;302(6). PMC13260207, F7

Caption: Lipid transfer proteins and PI4KIIα initiate nuclear p53-phosphoinositide signaling. A model of the PITP- and PI4KIIα-dependent initiation of the nuclear p53-PI signalosome, which promotes cell proliferation, survival, and invasion. The PITP and PI4KIIα form complexes with p53 that are necessary for the assembly of the p53-PI4P complex that is further phosphorylated by PIP kinases and then assembles the full Akt pathway kinases on p53. PDK1, 3-phosphoinositide-dependent kinase 1. mTORC2, mechanistic Target of Rapamycin Complex 2
